Characterised fungal biosynthetic genes: enfumafungin (FunBGCs)

Organism: Hormonema carpetanum ATCC 74360

Genes, in cluster order
- efuG (AWW17217.1): cytochrome P450 monooxygenase EfuG